Organism: Homo sapiens
EC: 2.7.11.1
Location: Cytoplasm; Cytoplasm; cytoskeleton
General function: Involved in Rho guanyl-nucleotide exchange factor activity
Specific function: Promotes the exchange of GDP by GTP. Activates specific Rho GTPase family members, thereby inducing various signaling mechanisms that regulate neuronal shape, growth, and plasticity, through their effects on the actin cytoskeleton. Induces lamellipodia independent of its GEF activity
Domains: Pkinase (PF00069), I-set (PF07679), fn3 (PF00041), RhoGEF (PF00621), Spectrin (PF00435)

## Associated metabolites
Guanosine triphosphate; Magnesium

## Gene Ontology
Component: intracellular; cell part
Function: enzyme regulator activity; protein kinase activity; protein serine/threonine kinase activity; nucleoside-triphosphatase regulator activity; gtpase regulator activity; small gtpase regulator activity; ras guanyl-nucleotide exchange factor activity; rho guanyl-nucleotide exchange factor activity; binding; catalytic activity; transferase activity, transferring phosphorus-containing groups; kinase activity; nucleoside binding; atp binding; adenyl ribonucleotide binding; adenyl nucleotide binding; purine nucleoside binding; transferase activity
Process: regulation of signal transduction; regulation of rho protein signal transduction; regulation of small gtpase mediated signal transduction; metabolic process; regulation of ras protein signal transduction; regulation of cell communication; protein amino acid phosphorylation; phosphorylation; biological regulation; regulation of biological process; phosphate metabolic process; phosphorus metabolic process; cellular metabolic process; regulation of cellular process

## References
PMID 14702039, PMID 15489334, PMID 18669648, PMID 18088087, PMID 16964243, PMID 17974005, PMID 16959974, PMID 16641997, PMID 17344846, PMID 9285789, PMID 10023074, PMID 17357071

Protein: Kalirin (gene KALRN, UniProt O60229, HMDBP08472, locus 3q21.2); also called Huntingtin-associated protein-interacting protein, Protein Duo, Serine/threonine-protein kinase with Dbl- and pleckstrin homology domain